Curated chemical-gene interactions, Comparative Toxicogenomics Database
Organism: Mus musculus

The compound results in increased activity of protein:
- Casp3 (PMID 27247146)

The compound results in decreased expression of:
- Myc (PMID 27247146)

Effects on cell and tissue processes:
- the compound results in increased apoptotic process, in Testis, Cell Line, Tumor (PMID 27247146)
- the compound results in decreased cell population proliferation, in Testis, Cell Line, Tumor (PMID 27247146)
- the compound results in increased negative regulation of mitotic cell cycle, in Testis, Cell Line, Tumor (PMID 27247146)

Compound: calmidazolium (MeSH C031938)
